Complement cascade
Molecules Great and Small: The Complement System. Douglas R. Mathern, et al. Clin J Am Soc Nephrol. 2015 Sep 4;10(9):1636-1650. PMC4559511, F1

Overview of the complement cascade. The complement cascade can be initiated by three pathways: (1) the classical pathway, (2) the mannose-binding lectin (MBL) pathway, and (3) the alternative pathway. The resultant C3 convertases can continuously cleave C3; however, after they are generated, the alternative pathway C3 convertase dominates in amplifying production of C3b (green looping arrow). The C3 convertases associate with an additional C3b to form the C5 convertases, which cleave C5 to C5a+C5b. C5b recruits C6, C7, C8, and 10–16 C9 molecules to generate the terminal membrane attack complex (MAC), which inserts pores into cell membranes to induce cell lysis. C3a and C5a are potent signaling molecules, which through their G protein–coupled receptors C3aR and C5aR, respectively, can promote inflammation, chemoattraction of leukocytes, vasodilation, cytokine and chemokine release, and activation of adaptive immunity. fB, factor B; fD, factor D; fP, factor P; MASP, mannose-binding lectin-associated serine protease.

Text mining of the figure suggests these Homo sapiens genes: C3, C2, C5
